Uncovering the mechanisms of Acinetobacter baumannii virulence
Uncovering the mechanisms of Acinetobacter baumannii virulence. Christian M. Harding, et al. Nat Rev Microbiol. 2018 Feb;16(2):91-102. PMC6571207, F5

In Acinetobacter baumannii, colistin resistance manifests either through modifications of the lipid anchor of LOS, termed lipid A, or by the complete loss of LOS, both of which alter binding affinity of colistin. Most commonly, colistin-resistant clinical isolates harbor mutations in the two-component regulatory system PmrA-PmrB, which is associated with the addition of phosphoethanolamine (pEtN) by PmrC, and galactosamine (GalN) to lipid A that presumably alter the binding affinity of colistin. The addition of GalN is dependent on the deacetylase activity of NaxD, which is regulated by the PmrA-PmrB system. Moreover, the dual activity of the acyltransferase, LpxM, leads to the constitutive expression of a predominately hepta-acylated form of LOS, which provides increased resistance against colistin. In extreme cases, A. baumannii will acquire mutations in the lipid A biosynthetic pathway thereby halting its production. In the absence of lipid A, A. baumannii has been shown to upregulate lipoproteins, namely A1S_1944, A1S_1945 and A1S_2739, which stabilize the outer membrane. The accumulation of the capsular polysaccharide poly-β−1,6-N-Acetylglucosamine (PNAG) has also been observed in strains lacking lipid A as a proposed mechanism of membrane stabilization.

Text mining of the figure suggests these Homo sapiens genes: APP, SUCLA2, GAL, NAXD, H3P3
